# L-asparaginase / beta-aspartyl-peptidase
KEGG ortholog K13051
Symbol: ASRGL1, iaaA
EC: 3.5.1.1, 3.4.19.5

[Reactions catalysed]
- L-Asparagine + H2O <=> L-Aspartate + Ammonia (R00485)

[Pathways]
- Alanine, aspartate and glutamate metabolism (map00250)
- Cyanoamino acid metabolism (map00460)
- Metabolic pathways (map01100)
- Biosynthesis of secondary metabolites (map01110)

[Functional classification]
- KEGG Orthology (KO) > Brite Hierarchies > Protein families: metabolism > Peptidases and inhibitors
- Enzymes > 3. Hydrolases > 3.4  Acting on peptide bonds (peptidases) > 3.4.19  Omega peptidases > 3.4.19.5  beta-aspartyl-peptidase
- Enzymes > 3. Hydrolases > 3.5  Acting on carbon-nitrogen bonds, other than peptide bonds > 3.5.1  In linear amides > 3.5.1.1  asparaginase
- Peptidases and inhibitors > Threonine peptidases > Family T2

[Genes in model organisms]
- Homo sapiens (human): ASRGL1
- Mus musculus (house mouse): Asrgl1
- Drosophila melanogaster (fruit fly): CG7860
- Arabidopsis thaliana (thale cress): ASPGB1, ASPGA1
- Escherichia coli K-12 MG1655: iaaA
- Rattus norvegicus (rat): Asrgl1
- Danio rerio (zebrafish): asrgl1, si:dkey-103j14.5
- Oryza sativa japonica (Japanese rice): 4333381, 4337229
- Synechocystis sp. PCC 6803: sll0422

[Cross-references]
- COG: COG1446
- GO: 0004067 0008798

[References]
- Cantor JR et al. The human asparaginase-like protein 1 hASRGL1 is an Ntn hydrolase with beta-aspartyl peptidase activity. Biochemistry 48:11026-31 (2009) doi:10.1021/bi901397h
- Michalska K et al. Crystal packing of plant-type L-asparaginase from Escherichia coli. Acta Crystallogr D Biol Crystallogr 64:309-20 (2008) doi:10.1107/S0907444907068072
- Schalk AM and Lavie A. Structural and kinetic characterization of guinea pig L-asparaginase type III. Biochemistry 53:2318-28 (2014) doi:10.1021/bi401692v
